Poly-L-glutamate (cpd12797) in ModelSEED biochemistry

formula C20H23N3O12R2, charge -4, mass 401.0; SMILES *C(=O)CC[C@H](NC(=O)CC[C@H](NC(=O)CC[C@H](NC(=O)CC[C@H](*)C(=O)[O-])C(=O)[O-])C(=O)[O-])C(=O)[O-]

Synonyms: Poly-gamma-L-glutamate; Poly_L_glutamate; poly-gamma-L-glutamate

KEGG C05930; MetaCyc Poly-Gamma-L-Glutamate

Formed in:
- THF-L-glutamate <=> Tetrahydrofolate + Poly-L-glutamate (rxn06628, EC 3.4.19.9)
- 2 H+ + 3 THF-L-glutamate <=> 3 Tetrahydrofolate + Poly-L-glutamate (rxn31447)